# tauropine dehydrogenase
KEGG ortholog K23235
Symbol: TADH
EC: 1.5.1.23

Functional classification:
  KEGG Orthology (KO) > Not Included in Pathway or Brite > Unclassified: metabolism > Enzymes with EC numbers
  Enzymes > 1. Oxidoreductases > 1.5  Acting on the CH-NH group of donors > 1.5.1  With NAD+ or NADP+ as acceptor > 1.5.1.23  tauropine dehydrogenase

Cross-references:
  GO: 0050325

References:
  Kanno N et al. Tauropine dehydrogenase from the sandworm Arabella iricolor (Polychaeta: Errantia): purification and characterization. Comp Biochem Physiol B Biochem Mol Biol 114:409-16 (1996) PMID:8840516
